# protein tyrosine phosphatase non-receptor type 2
Class: enzyme
Family: Protein tyrosine phosphatases non-receptor type (PTPN)
Genes: human PTPN2; mouse Ptpn2; rat Ptpn2

Ligands:
PTPN1/2 PROTAC X1 (inhibitor, binding; pIC50 9.7; human; PROTAC degrader)
compound 182 [PMID: 37500611] (inhibitor, inhibition; pKi 9.6; human; PMID 37500611)
compound 182 [PMID: 37500611] (inhibitor, inhibition; pIC50 9.2; human; PMID 37500611)